Complex: Thrombospondin 3 complex
Organism: Mus musculus
Complex Portal accession: CPX-3024
Assembly: Homopentamer

Secreted glycoprotein that functions during the tissue remodeling that is associated with development, wound healing, synaptogenesis, angiogenesis, and cancer. Through its interactions with proteins and proteoglycans, such as glycosaminoglycans, low density lipoprotein receptor-related protein-1, various integrins, calreticulin, and fibrinogen, TSP-3 functions at the interface of the cell membrane and the extracellular matrix to regulate matrix structure and cellular behaviour.

Gene Ontology: thrombospondin complex (GO:1990341); endothelial cell-cell adhesion (GO:0071603); integrin binding (GO:0005178); calcium ion binding (GO:0005509); collagen binding (GO:0005518)

Components:
- Thbs3 (Thrombospondin-3, UniProt Q05895), 5 copies

Evidence: biological system reconstruction evidence based on inference from background scientific knowledge used in manual assertion (ECO:0005547)
References: PMID 15094115